Reaction: 1D-myo-inositol 1,3,4,5,6-pentakisphosphate + ATP = ADP + Diphosphoinositol tetrakisphosphate
Not balanced or not checked.
Compounds:
- 1D-myo-inositol 1,3,4,5,6-pentakisphosphate (MNXM1104075; chebi:57733), C6H7O21P5, charge -10, SMILES O=P([O-])([O-])O[C@@H]1[C@@H](OP(=O)([O-])[O-])[C@H](OP(=O)([O-])[O-])[C@H](O)[C@H](OP(=O)([O-])[O-])[C@H]1OP(=O)([O-])[O-]
- ATP (MNXM3; chebi:30616), C10H12N5O13P3, charge -4, SMILES NC1=NC=NC2=C1N=CN2[C@@H]1O[C@H](COP(=O)([O-])OP(=O)([O-])OP(=O)([O-])[O-])[C@@H](O)[C@H]1O
- ADP (MNXM40333; chebi:456216), C10H12N5O10P2, charge -3, SMILES NC1=NC=NC2=C1N=CN2[C@@H]1O[C@H](COP(=O)([O-])OP(=O)([O-])[O-])[C@@H](O)[C@H]1O
- Diphosphoinositol tetrakisphosphate (MNXM737091; seedM:cpd16891)

The same reaction in each source database:
- ModelSEED: ATP + Inositol 1,3,4,5,6-pentakisphosphate = ADP + Diphosphoinositol tetrakisphosphate

Names: diphosphoinositol-1,3,4,6-tetrakisphosphate synthase; PMI1346PS

Source identifiers: ModelSEED rxn13387
MetaNetX MNXR142534
